Lipoprotein biosynthesis (diacylglyceryl transfer) in Pseudomonas aeruginosa (strain UCBPP-PA14)

Class: Protein modification

Member: Phosphatidylglycerol--prolipoprotein diacylglyceryl transferase, gene lgt (PA14_04460), UniProt Q02U74, EC 2.5.1.145
  L-cysteinyl-[prolipoprotein] + a 1,2-diacyl-sn-glycero-3-phospho-(1'-sn-glycerol) = an S-1,2-diacyl-sn-glyceryl-L-cysteinyl-[prolipoprotein] + sn-glycerol 1-phosphate + H(+) [RHEA:56712]
  Location: Cell inner membrane; Multi-pass membrane protein
  Function: Catalyzes the transfer of the diacylglyceryl group from phosphatidylglycerol to the sulfhydryl group of the N-terminal cysteine of a prolipoprotein, the first step in the formation of mature lipoproteins.
  Evidence for the pathway: by sequence model
